EXTL3 (Homo sapiens): relations recorded in Recon X
These relations were computed from reaction records, so a cited paper may support only one of the underlying steps.

EXTL3 catalyses a step that follows the step catalysed by B3GAT2 [PMID 9450183, 9473480, 9479495, 9506957, 10318803, 10783264 and 4 more]; B3GAT3 [PMID 9450183, 9473480, 9479495, 9506957, 10318803, 10783264 and 4 more]; EXT1 [PMID 7550340, 8782816, 9037597, 9473480, 9479495, 9620772 and 5 more]; EXT2 [PMID 7550340, 8782816, 9037597, 9473480, 9479495, 9620772 and 5 more]; SLC35D2 [PMID 7550340, 8782816, 9037597, 9450183, 9473480, 9479495 and 9 more].
EXTL3 catalyses a step that precedes the step catalysed by ENTPD4 [PMID 7550340, 8782816, 9037597, 9450183, 9473480, 9479495 and 10 more]; EXT1 [PMID 7550340, 8782816, 9037597, 9450183, 9473480, 9479495 and 7 more]; EXT2 [PMID 7550340, 8782816, 9037597, 9450183, 9473480, 9479495 and 7 more]; GLCE [PMID 7550340, 7601448, 8782816, 9037597, 9230113, 9473480 and 11 more]; NDST1 [PMID 7550340, 7601448, 8782816, 9037597, 9230113, 9473480 and 11 more]; NDST2 [PMID 7550340, 7601448, 8782816, 9037597, 9230113, 9473480 and 11 more]; NDST3 [PMID 7550340, 7601448, 8782816, 9037597, 9230113, 9473480 and 11 more]; NDST4 [PMID 7550340, 7601448, 8782816, 9037597, 9230113, 9473480 and 11 more].
EXTL3 controls consumption of UDP-N-acetyl-alpha-D-glucosamine(2-) [PMID 7550340, 8782816, 9037597, 9450183, 9473480, 9479495 and 7 more].
EXTL3 controls production of UDP(3-) [PMID 7550340, 8782816, 9037597, 9450183, 9473480, 9479495 and 7 more].